# transcription factor E2F4/5
KEGG ortholog K04682
Symbol: E2F4_5

[Pathways]
* Cell cycle (map04110)
* Cellular senescence (map04218)
* TGF-beta signaling pathway (map04350)

[Functional classification]
* KEGG Orthology (KO) > Brite Hierarchies > Protein families: genetic information processing > Transcription factors
* Transcription factors > Eukaryotic type > Helix-turn-helix > Fork head/winged helix cell cycle-controlling factors, E2F

[Genes in model organisms]
* Homo sapiens (human): E2F4, E2F5
* Mus musculus (house mouse): E2f4, E2f5
* Drosophila melanogaster (fruit fly): E2f2
* Caenorhabditis elegans (nematode): efl-1
* Rattus norvegicus (rat): E2f4, E2f5
* Danio rerio (zebrafish): e2f5, e2f4

[References]
* Ginsberg D et al. E2F-4, a new member of the E2F transcription factor family, interacts with p107. Genes Dev 8:2665-79 (1994) PMID:7958924
* Beijersbergen RL et al. E2F-4, a new member of the E2F gene family, has oncogenic activity and associates with p107 in vivo. Genes Dev 8:2680-90 (1994) PMID:7958925
